MNXR167152: 1-alkenyl-2-acylglycerol choline phosphotransferase

Reaction: CDP-choline (MNXM1103046) + a 1-O-(1Z-alkenyl)-2-acyl-sn-glycerol (MNXM1107165) = CMP (MNXM1103302) + a 1-O-(1Z-alkenyl)-2-acyl-sn-glycero-3-phosphocholine (MNXM1107269) + H(+) (MNXM1)
Mass and charge balanced.
Compounds:
- CDP-choline (MNXM1103046; chebi:58779), C14H25N4O11P2, charge -1, SMILES C[N+](C)(C)CCOP(=O)([O-])OP(=O)([O-])OC[C@H]1O[C@@H](N2C=CC(N)=NC2=O)[C@H](O)[C@@H]1O
- a 1-O-(1Z-alkenyl)-2-acyl-sn-glycerol (MNXM1107165; chebi:77296), C6H8O4*2, charge 0, SMILES [*]/C=C\OC[C@H](CO)OC([*])=O
- CMP (MNXM1103302; chebi:60377), C9H12N3O8P, charge -2, SMILES NC1=NC(=O)N([C@@H]2O[C@H](COP(=O)([O-])[O-])[C@@H](O)[C@H]2O)C=C1
- a 1-O-(1Z-alkenyl)-2-acyl-sn-glycero-3-phosphocholine (MNXM1107269; chebi:77286), C11H20NO7P*2, charge 0, SMILES [*]/C=C\OC[C@H](COP(=O)([O-])OCC[N+](C)(C)C)OC([*])=O
- H(+) (MNXM1; mnx:PROTON), H, charge 1, SMILES [H+]
EC numbers: 2.7.8.22 (1-alkenyl-2-acylglycerol choline phosphotransferase)

The same reaction in each source database:
- Rhea 36227: a 1-O-(1Z-alkenyl)-2-acyl-sn-glycerol + CDP-choline = a 1-O-(1Z-alkenyl)-2-acyl-sn-glycero-3-phosphocholine + CMP + H(+)
